Pathway: pyridoxal 5'-phosphate salvage
Organism: Ralstonia nicotianae (strain ATCC BAA-1114 / GMI1000) (Ralstonia solanacearum)

Class: Cofactor metabolism

Sub-pathway: pyridoxal 5'-phosphate from pyridoxamine 5'-phosphate
Step 1 of 1: Pyridoxine/pyridoxamine 5'-phosphate oxidase 1, gene pdxH1 (RSc0767), UniProt Q8Y1C3, EC 1.4.3.5
  pyridoxamine 5'-phosphate + O2 + H2O = pyridoxal 5'-phosphate + H2O2 + NH4(+) [RHEA:15817]
  pyridoxine 5'-phosphate + O2 = pyridoxal 5'-phosphate + H2O2 [RHEA:15149]
  Cofactors: FMN
  Evidence for the pathway: by sequence model
Step 1 of 1: Pyridoxine/pyridoxamine 5'-phosphate oxidase 2, gene pdxH2 (RSp0678), UniProt Q8XS03, EC 1.4.3.5
  pyridoxamine 5'-phosphate + O2 + H2O = pyridoxal 5'-phosphate + H2O2 + NH4(+) [RHEA:15817]
  pyridoxine 5'-phosphate + O2 = pyridoxal 5'-phosphate + H2O2 [RHEA:15149]
  Cofactors: FMN
  Evidence for the pathway: by sequence model

Sub-pathway: pyridoxal 5'-phosphate from pyridoxine 5'-phosphate
Step 1 of 1: Pyridoxine/pyridoxamine 5'-phosphate oxidase 1, gene pdxH1 (RSc0767), UniProt Q8Y1C3, EC 1.4.3.5
  pyridoxamine 5'-phosphate + O2 + H2O = pyridoxal 5'-phosphate + H2O2 + NH4(+) [RHEA:15817]
  pyridoxine 5'-phosphate + O2 = pyridoxal 5'-phosphate + H2O2 [RHEA:15149]
  Cofactors: FMN
  Function: Catalyzes the oxidation of either pyridoxine 5'-phosphate (PNP) or pyridoxamine 5'-phosphate (PMP) into pyridoxal 5'-phosphate (PLP).
  Evidence for the pathway: by sequence model
Step 1 of 1: Pyridoxine/pyridoxamine 5'-phosphate oxidase 2, gene pdxH2 (RSp0678), UniProt Q8XS03, EC 1.4.3.5
  pyridoxamine 5'-phosphate + O2 + H2O = pyridoxal 5'-phosphate + H2O2 + NH4(+) [RHEA:15817]
  pyridoxine 5'-phosphate + O2 = pyridoxal 5'-phosphate + H2O2 [RHEA:15149]
  Cofactors: FMN
  Evidence for the pathway: by sequence model
